A KEGG ortholog group

Functional classification:
  KEGG Orthology (KO) > Brite Hierarchies > Viral protein families > Viral proteins
  Enzymes > 2. Transferases > 2.7  Transferring phosphorus-containing groups > 2.7.7  Nucleotidyltransferases > 2.7.7.6  DNA-directed RNA polymerase
  Viral proteins > dsDNA viruses > Iridoviridae
  RNA polymerases [br01611.html] > RNA polymerases in prokaryotes and eukaryotes

Name of this ortholog: Iridoviridae putative DNA-directed RNA polymerase
KEGG ortholog K26368
Symbol: FV3-008R
EC: 2.7.7.6

Cross-references:
  GO: 0003899

References:
  Tan WG et al. Comparative genomic analyses of frog virus 3, type species of the genus Ranavirus (family Iridoviridae). Virology 323:70-84 (2004) doi:10.1016/j.virol.2004.02.019
